Organism: Thermotoga maritima (strain ATCC 43589 / DSM 3109 / JCM 10099 / NBRC 100826 / MSB8)

Member: Formate--tetrahydrofolate ligase, gene fhs (TM_1766), UniProt Q9X287, EC 6.3.4.3
  (6S)-5,6,7,8-tetrahydrofolate + formate + ATP = (6R)-10-formyltetrahydrofolate + ADP + phosphate [RHEA:20221]
  Evidence for the pathway: by sequence model
Member: Bifunctional protein FolD, gene folD (TM_1767), UniProt Q9X288, EC 1.5.1.5, 3.5.4.9
  (6R)-5,10-methylene-5,6,7,8-tetrahydrofolate + NADP(+) = (6R)-5,10-methenyltetrahydrofolate + NADPH [RHEA:22812]
  (6R)-5,10-methenyltetrahydrofolate + H2O = (6R)-10-formyltetrahydrofolate + H(+) [RHEA:23700]
  Evidence for the pathway: by sequence model
Member: Serine hydroxymethyltransferase, gene glyA (TM_0720), UniProt Q9WZH9, EC 2.1.2.1
  (6R)-5,10-methylene-5,6,7,8-tetrahydrofolate + glycine + H2O = (6S)-5,6,7,8-tetrahydrofolate + L-serine [RHEA:15481]
  Cofactors: pyridoxal 5'-phosphate
  Location: Cytoplasm
  Evidence for the pathway: by sequence model

Pathway: tetrahydrofolate interconversion (one-carbon metabolism) in Thermotoga maritima (strain ATCC 43589 / DSM 3109 / JCM 10099 / NBRC 100826 / MSB8).
